Pathway: chorismate biosynthesis
Organism: Staphylococcus aureus (strain COL)

Class: Metabolic intermediate biosynthesis

Sub-pathway: chorismate from D-erythrose 4-phosphate and phosphoenolpyruvate
Step 2 of 7: 3-dehydroquinate synthase, gene aroB (SACOL1505), UniProt Q5HFV8, EC 4.2.3.4
  7-phospho-2-dehydro-3-deoxy-D-arabino-heptonate = 3-dehydroquinate + phosphate [RHEA:21968]
  Cofactors: NAD(+), Co(2+), Zn(2+)
  Location: Cytoplasm
  Evidence for the pathway: by sequence model
Step 3 of 7: 3-dehydroquinate dehydratase, gene aroD (SACOL0873), UniProt Q5HHL2, EC 4.2.1.10
  3-dehydroquinate = 3-dehydroshikimate + H2O [RHEA:21096]
  Function: Involved in the third step of the chorismate pathway, which leads to the biosynthesis of aromatic amino acids. Catalyzes the cis-dehydration of 3-dehydroquinate (DHQ) and introduces the first double bond of the aromatic ring to yield 3-dehydroshikimate.
  Evidence for the pathway: by sequence model
Step 4 of 7: Shikimate dehydrogenase (NADP(+)), gene aroE (SACOL1652), UniProt Q5HFG5, EC 1.1.1.25
  shikimate + NADP(+) = 3-dehydroshikimate + NADPH + H(+) [RHEA:17737]
  Function: Involved in the biosynthesis of the chorismate, which leads to the biosynthesis of aromatic amino acids. Catalyzes the reversible NADPH linked reduction of 3-dehydroshikimate (DHSA) to yield shikimate (SA).
  Evidence for the pathway: by sequence model
Step 5 of 7: Shikimate kinase, gene aroK (SACOL1596), UniProt Q5HFM1, EC 2.7.1.71
  shikimate + ATP = 3-phosphoshikimate + ADP + H(+) [RHEA:13121]
  Cofactors: Mg(2+)
  Location: Cytoplasm
  Evidence for the pathway: by sequence model
Step 6 of 7: 3-phosphoshikimate 1-carboxyvinyltransferase, gene aroA (SACOL1504), UniProt Q5HFV9, EC 2.5.1.19
  3-phosphoshikimate + phosphoenolpyruvate => 5-O-(1-carboxyvinyl)-3-phosphoshikimate + phosphate [RHEA:21256]
  Location: Cytoplasm
  Function: Catalyzes the transfer of the enolpyruvyl moiety of phosphoenolpyruvate (PEP) to the 5-hydroxyl of shikimate-3-phosphate (S3P) to produce enolpyruvyl shikimate-3-phosphate and inorganic phosphate.
  Evidence for the pathway: by sequence model
Step 7 of 7: Chorismate synthase, gene aroC (SACOL1506), UniProt Q5HFV7, EC 4.2.3.5
  5-O-(1-carboxyvinyl)-3-phosphoshikimate = chorismate + phosphate [RHEA:21020]
  Cofactors: FMNH2
  Function: Catalyzes the anti-1,4-elimination of the C-3 phosphate and the C-6 proR hydrogen from 5-enolpyruvylshikimate-3-phosphate (EPSP) to yield chorismate, which is the branch point compound that serves as the starting substrate for the three terminal pathways of aromatic amino acid biosynthesis. This reaction introduces a second double bond into the aromatic ring system.
  Evidence for the pathway: by sequence model
